Cerebellar gene expression. Altered
Key event 2228, AOP-Wiki

Level of organisation: Molecular

Part of:
- Retinoic acid receptor agonism during cerebellar development leading to impaired locomotor function (AOP 532, as key event)